# rolofylline
Type: synthetic organic

Targets:
- A1 receptor [Adora1] (antagonist, selective; pKi 7.9-9.7; rat; PMID 9191953)
- A1 receptor [ADORA1] (antagonist, selective; pKi 8.1-9.1; human; PMID 17125264, 9191953)
- A2A receptor [Adora2a] (antagonist, selective; pKi 6.3-6.4; rat; PMID 9191953, 16458010)
- A2A receptor [ADORA2A] (antagonist, selective; pKi 6.2-7.0; human; PMID 14532289, 17125264)
- A2B receptor [ADORA2B] (antagonist, selective; pKi 6.5; human; PMID 17125264)
- A3 receptor [ADORA3] (antagonist, selective; pKi 5.4; human; PMID 17125264)